Molecular Pathways and Roles for Vitamin K2-7 as a Health-Beneficial Nutraceutical: Challenges and Opportunities
Molecular Pathways and Roles for Vitamin K2-7 as a Health-Beneficial Nutraceutical: Challenges and Opportunities. Nikita Jadhav, et al. Front Pharmacol. 2022;13:896920. PMC9237441, F3

Schematic representation of vitamin K2-7 synthesis. In glycerol dissimilation pathway, overexpression of enzymes glycerol kinase (GlpK) and glycerol-3-phosphate dehydrogenase (GlpD) leads to conversion of glycerol (Gly) to dihydroxyacetone phosphate (DHAP). Conversion of DHAP to methylglyoxal (MG) and glyceraldehyde-1-phosphate (G1P) is prevented by deleting mgsA and araM. DHAP is interconverted to glyceraldehyde-3-phosphate (G3P) which is converted to pyruvate (Pyr). Pyr enters the methylerythritol pathway (MEP) in which the end product is heptaprenyl pyrophosphate (HepPP). Synthesis of HepPP is enhanced by overexpression of enzyme heptaprenyl diphosphate synthase (HepS). HepPP enters MK-7 pathway to form MK-7 (vitamin K2-7). AroGD146N and PyrGE156K are overexpressed in shikimate (SA) pathway and pyrimidine metabolism pathway respectively to lead the components of both the pathways towards MK-7 pathway and form MK-7 as the end product (Adapted from ()).
